12-methyltridecanoate (cpd35401) in ModelSEED biochemistry

formula C14H27O2, charge -1, mass 227.366; SMILES CC(C)CCCCCCCCCCC(=O)[O-]; InChIKey YYVJAABUJYRQJO-UHFFFAOYSA-M

Synonyms: 12-methyltridecanoic acid; iso-C14:0; isomyristate; isotetradecanoate

MetaCyc CPD-19660; ChEBI 84193

Formed in:
- H2O + a 12-methyltridecanoyl-[acp] <=> H+ + ACP + 12-methyltridecanoate (rxn58237)
Consumed in:
- ATP + CoA + 12-methyltridecanoate <=> PPi + AMP + 12-methyltridecanoyl-CoA (rxn51871)